Organism: Synechococcus sp. JA-3-3Ab
Source: RegPrecise 3
Regulator type: Transcription factor
Regulation mode: repressor
Size: 1 genes in 1 operons
Method: comparative genomics reconstruction; positions are relative to the first gene's start codon

Regulated operons:
- SYNPCC7002_A0856. Site: GCTACAGGAGTAGT at -39 (score 3.7). Genes: SYNPCC7002_A0856 (CYA_0805): Conserved hypothetical protein, no COGs.

Regulon: LexA regulon
Biological process: SOS response
Effector: DNA damage
Regulator family: LexA
Regulog: LexA - Cyanobacteria
